Pathway figure: Overview of the shikimate pathway leading to the synthesis of phenolic acid compounds, including soluble (or hydrolysable) tannins, phenylpropanoids and phenylalanine-derived volatiles
Paper: From Central to Specialized Metabolism: An Overview of Some Secondary Compounds Derived From the Primary Metabolism for Their Role in Conferring Nutritional and Organoleptic Characteristics to Fruit. Delphine M. Pott, et al. Front Plant Sci. 2019;10:835. PMC6609884, F2

Caption: Overview of the shikimate pathway leading to the synthesis of phenolic acid compounds, including soluble (or hydrolysable) tannins, phenylpropanoids and phenylalanine-derived volatiles. Main classes of phenylpropanoids are shown in yellow. Primary pathways are indicated in blue, while secondary pathways are in red. Enzymes involved in the accumulation of primary metabolite precursors and possible targets for metabolic engineering are indicated in bold. Transcription factors involved in the regulation of carbon flux toward phenylpropanoid synthesis are shown in green (ODO1 from Petunia and MYB12 from Arabidopsis), and are located next to the pathways they controlled. PEP, phosphoenolpyruvate; DHAPS, 3-deoxy-d-arabino-heptulosonate 7-phosphate synthase; AroG, bacterial feedback insensitive DAHPS; PheA, bacterial feedback insensitive chorismate mutase/prephenate dehydratase; AADC, aromatic amino acid decarboxylase; ArAT, aromatic amino acid aminotransferase; PAL, phenylalanine ammonia lyase.
